A glycan

Properties
- Mass: 748.7
- Composition: (Glc)2 (GlcNAc)2

This glycan is (Glc)2 (GlcNAc)2.
KEGG glycan G07874

Cross-references
- CCSD
- GlyTouCan: G55297HB
- JCGGDB: JCGG-STR013536
